CEP44 (centrosomal protein 44kDa)
Signalling relations curated in SPIKE. Organism: Homo sapiens.

Interacts with: MAPK9 (IP) [PMID 16189514]; CBY2 (Y2H) [PMID 17145710]; RNF8 (IP) [PMID 16189514]; ZNF250 (IP) [PMID 16189514]; MCRS1 (IP) [PMID 16189514]; ABI3 (IP) [PMID 16189514]